Organism: Homo sapiens
Source: TopDB, membrane

Members (61):
ABCB10, ABCB7, ABCB8, AFG3L2, ATP5MF, ATP5PB, BCL2L1, COA1, COA3, COX4I1, COX6A1, COX6C, COX7A2, COX7B, COX8A, CYC1, DNAJC15, GHITM, IMMT, MCU, MCUR1, MRS2, MT-ATP6, MT-CO1, MT-CO2, MT-CO3, MT-CYB, MT-ND1, MT-ND2, MT-ND3, MT-ND4, MT-ND4L, MT-ND5, MT-ND6, NDUFA1, NDUFA11, NDUFA13, NDUFA4, NDUFB11, NDUFB2, NDUFB6, NDUFB8, NDUFC1, NNT, OPA1, PHB2, SCO2, SDHC, SDHD, SLC25A31
SLC25A4, SLC25A5, SLC25A6, SMDT1, SPG7, TIMM22, TIMM29, UCP1, UQCR10, UQCR11, UQCRQ

Category: Mitochondrion inner membrane